Regulon: YjdR regulon
Organism: Streptococcus thermophilus CNRZ1066
Source: RegPrecise 3
Regulator type: Transcription factor
Size: 3 genes in 1 operons
Method: comparative genomics reconstruction; positions are relative to the first gene's start codon
Biological process: Multidrug resistance
Regulator family: MarR
Regulator locus tag: str0432
Regulog: YjdR - Streptococcaceae

Regulated operons:
- yjdR-yfiB-yfiC. Site: ATAGTTCTTATAAGAACTAA at -58 (score 6.4). Genes: yjdR (str0432): Predicted multidrug resistance transcriptional regulator, MarR family; yfiB (str0433): Predicted ABC multidrug transporter, ATP-binding and permease protein; yfiC (str0434): Predicted ABC multidrug transporter, ATP-binding and permease protein.
